A drug

Properties
- Formula: C46H64N14O12S2
- Exact mass: 1068.4270
- Mol weight: 1069.22

Efficacy
- Antidiuretic, Arginine vasopressin receptor agonist

Targets
- AVPR2
- F8

Pathways of the targets
- Neuroactive ligand-receptor interaction (hsa04080)
- Complement and coagulation cascades (hsa04610)
- Vasopressin-regulated water reabsorption (hsa04962)

Interactions
- DDI search

Class
- Cardiovascular agent
- DG01952  Vasopressin analog

This drug is Desmopressin (INN).
KEGG drug D00291

Classification
- Anatomical Therapeutic Chemical (ATC) classification > H SYSTEMIC HORMONAL PREPARATIONS, EXCL. SEX HORMONES AND INSULINS > H01 PITUITARY AND HYPOTHALAMIC HORMONES AND ANALOGUES > H01B POSTERIOR PITUITARY LOBE HORMONES > H01BA Vasopressin and analogues > H01BA02 Desmopressin
- Drug groups > Cardiovascular agent > DG01952  Vasopressin analog > DG00497  Desmopressin
- Target-based classification of drugs > G Protein-coupled receptors > Rhodopsin family > Vasopressin > AVPR2
- Target-based classification of drugs > Not elsewhere classified > Organismal systems > Complement and coagulation > F8

Comment
- Arg-vasopressin derivative
- Same as: C06944
- ATC code: H01BA02
- Chemical structure group: DG00497
- Product (DG00497): D02235<JP/US>

Cross-references
- CAS: 16679-58-6
- PubChem: 7847357
- LigandBox: D00291
- NIKKAJI: J10.349G
